Organism: Homo sapiens

Regulation collected from pathway and interaction resources:
- E2F4 (Transcription factor E2F4) regulates transcription of [this gene product] [HTRIdb; PMID 17531812]

Intercellular roles and location: intracellular, receptor, transmembrane

Target: SLC25A53
Identifier: Q5H9E4
Protein name: Solute carrier family 25 member 53